SynGO synapse annotation of Hspa8
Organism: Rattus norvegicus
Type: Gene Ontology causal activity model
Rationale: Fig.7: "Postsynaptic structures in the cerebral cortex and cerebellum were stained (Fig. 7). All or portions of PSDs in postsynaptic spines were stained." ..."Presynaptic terminals were also stained but less frequently than the postsynaptic structure.". Experimental description: "For immunohistochemical examination at the light microscopic level, brains from Wistar rats (males, 4 weeks old) ... "

Annotated activities:
1. activity of Hspa8 [electron microscopy, immunodetection assay: PMID 9878698]
   occurs in: postsynaptic density (part of glutamatergic synapse (part of neocortex)) [PMID 9878698]

2. activity of Hspa8 [electron microscopy, immunodetection assay: PMID 9878698]
   occurs in: postsynaptic density (part of glutamatergic synapse (part of cerebellum)) [PMID 9878698]

Gene products: Hspa8